Organism: Homo sapiens
Source: DisGeNet, disease

Members (15):
- AGER, CACNA2D1, CXCR4, CYP17A1, GAL, GFRA1, GRM5, HMGB1, HTR2C, NTRK1, OPRM1, SCN10A, SCN9A, TAC1, TNF

Category: Neuralgia, Ilioinguinal